MNXR182268: RXN-7763.c.metaexp.ADP_ATP

Reaction: phytyl phosphate + ATP = ADP + phytyl diphosphate
Mass and charge balanced.
EC numbers: 2.7.4.-

The same reaction in each source database:
- ModelSEED rxn37293 (RXN-7763.c.metaexp.ADP_ATP): ATP + H+ + phytolmonophosphate = ADP + Phytyl diphosphate
- ModelSEED rxn37303 (RXN-7763.d.metaexp.ADP_ATP): ATP + H+ + phytolmonophosphate = ADP + Phytyl diphosphate
- ModelSEED rxn37313 (RXN-7763.e.metaexp.ADP_ATP): ATP + H+ + phytolmonophosphate = ADP + Phytyl diphosphate
